Toll-like receptor signaling pathway (through JNK cascade)(Canonical) ( Toll-like receptor signaling pathway (through JNK cascade) )

Organism: Homo sapiens
Source: INOH (Pathway Commons 12) IEV_0002714

References, PMID: 12217523, 12893815, 14665666, 12620219

Child pathways:
- JNK cascade ( Toll-like receptor signaling pathway (through JNK cascade) )
- JNK cascade ( Toll-like receptor signaling pathway (through JNK cascade) )

Steps in order:

Reaction 1: Binding
Inputs: LPS:LBP [extracellular] + TLR4:CD14:MD-2 complex [plasma membrane]
Outputs: LPS:TLR4:CD14:MD-2 complex [plasma membrane]
Where:
  LPS:LBP = complex of LPS, LBP
  LPS = lipopolysaccharide
  LBP: any of LBP
  TLR4:CD14:MD-2 complex = complex of TLR4, MD-2, CD14
  TLR4: any of TLR4
  MD-2: any of LY96
  CD14: any of CD14
  LPS:TLR4:CD14:MD-2 complex = complex of TLR4:CD14:MD-2 complex, LPS:LBP
References, PMID: 14609719, 12360211
Next: step 4, step 2

Reaction 2: Binding
Inputs: MyD88 [cytosol] + TLR4 [integral component of plasma membrane]
Outputs: TLR4:MyD88 [plasma membrane]
Where:
  MyD88: any of MYD88
  TLR4:MyD88 = complex of TLR4, MyD88 dimer
  MyD88 dimer = complex of MyD88, MyD88
References, PMID: 12217523, 12893815, 12360211, 12620219
Next: step 3

Reaction 3: Binding
Inputs: IRAK-4 [cytosol] + TLR4:MyD88 [plasma membrane]
Outputs: TLR4:MyD88:IRAK-4 [plasma membrane]
Where:
  IRAK-4: any of IRAK4
  TLR4:MyD88:IRAK-4 = complex of MyD88 dimer, IRAK-4, TLR4
References, PMID: 12217523, 12893815, 12620219
Next: step 5

Reaction 4: Binding
Inputs: TLR4 [integral component of plasma membrane] + Tollip:IRAK-1 [cytosol]
Outputs: TLR4:Tollip:IRAK-1 [plasma membrane]
Where:
  Tollip:IRAK-1 = complex of IRAK-1, Tollip
  IRAK-1: any of IRAK1
  Tollip: any of TOLLIP
  TLR4:Tollip:IRAK-1 = complex of IRAK-1, Tollip, TLR4
References, PMID: 12217523, 12893815, 12620219
Next: step 5

Reaction 5: Binding
Inputs: TLR4:Tollip:IRAK-1 + TLR4:MyD88:IRAK-4
Outputs: TLR4:MyD88:IRAK-4:IRAK-1:Tollip
Compartment: plasma membrane
Where:
  TLR4:MyD88:IRAK-4:IRAK-1:Tollip = complex of Tollip, IRAK-1, TLR4, IRAK-4, MyD88 dimer
References, PMID: 12217523, 12893815, 12620219
Next: step 6

Reaction 6: Phosphorylation reaction
Inputs: IRAK-1
Outputs: IRAK-1_p {phosphorylated}
Compartment: extrinsic component of cytoplasmic side of plasma membrane
Catalysed by: IRAK-4
Where:
  IRAK-1_p: any of IRAK1
References, PMID: 12217523, 12893815, 12620219
Next: step 7

Reaction 7: Binding
Inputs: TRAF6 [cytosol] + TLR4:MyD88:IRAK-4:IRAK-1_p:Tollip [plasma membrane]
Outputs: TLR4:MyD88:IRAK-4:IRAK-1_p:Tollip:TRAF6 [plasma membrane]
Where:
  TRAF6: any of TRAF6
  TLR4:MyD88:IRAK-4:IRAK-1_p:Tollip = complex of TLR4, IRAK-4, IRAK-1_p {phosphorylated}, Tollip, MyD88 dimer
  TLR4:MyD88:IRAK-4:IRAK-1_p:Tollip:TRAF6 = complex of IRAK-1_p {phosphorylated}, Tollip, MyD88 dimer, TRAF6, TLR4, IRAK-4
References, PMID: 12893815, 14665666, 12242293, 12620219
Next: step 8

Reaction 8: Dissociation
Inputs: TLR4:MyD88:IRAK-4:IRAK-1_p:Tollip:TRAF6 [plasma membrane]
Outputs: TRAF6:IRAK-1_p {form 1} [extrinsic component of cytoplasmic side of plasma membrane] + TLR4:MyD88:IRAK-4:Tollip [plasma membrane]
Where:
  TRAF6:IRAK-1_p {form 1} = complex of TRAF6, IRAK-1_p {phosphorylated}
  TLR4:MyD88:IRAK-4:Tollip = complex of IRAK-4, MyD88 dimer, Tollip, TLR4
References, PMID: 12893815, 14665666, 12242293, 12620219
Next: step 9

Reaction 9: Binding
Inputs: TAK1:TAB1:TAB2 complex + TRAF6:IRAK-1_p {form 1}
Outputs: TRAF6:IRAK-1_p:TAK1:TAB1:TAB2 complex {form 1}
Compartment: extrinsic component of cytoplasmic side of plasma membrane
Where:
  TAK1:TAB1:TAB2 complex = complex of TAB2, TAB1, TAK1
  TAB2: any of TAB2
  TAB1: any of TAB1
  TAK1: family of Homo sapiens MAP3K7; Caenorhabditis elegans mom-4
  TRAF6:IRAK-1_p:TAK1:TAB1:TAB2 complex {form 1} = complex of TAB1, TRAF6, TAK1, IRAK-1_p {phosphorylated}, TAB2
References, PMID: 12242293, 12620219, 12893815
Next: step 10

Reaction 10: Phosphorylation reaction
Inputs: TAK1 + TAB2
Outputs: TAB2_p {phosphorylated} + TAK1_p {phosphorylated}
Compartment: extrinsic component of cytoplasmic side of plasma membrane
Where:
  TAB2_p: any of TAB2
  TAK1_p: family of Homo sapiens MAP3K7; Caenorhabditis elegans mom-4
References, PMID: 12242293, 12893815, 12620219
Next: step 11

Reaction 11: Dissociation
Inputs: TRAF6:IRAK-1_p:TAK1:TAB1:TAB2 complex {form 2}
Outputs: TRAF6:TAK1:TAB1:TAB2 complex + IRAK-1_p {phosphorylated}
Compartment: extrinsic component of cytoplasmic side of plasma membrane
Where:
  TRAF6:IRAK-1_p:TAK1:TAB1:TAB2 complex {form 2} = complex of TRAF6, IRAK-1_p {phosphorylated}, TAB1, TAB2_p {phosphorylated}, TAK1_p {phosphorylated}
  TRAF6:TAK1:TAB1:TAB2 complex = complex of TAB1, TAB2_p {phosphorylated}, TAK1_p {phosphorylated}, TRAF6
References, PMID: 12893815, 12242293, 12620219
Next: step 16, step 12

Reaction 12: Translocation
Inputs: TRAF6:TAK1:TAB1:TAB2 complex [extrinsic component of cytoplasmic side of plasma membrane]
Outputs: TRAF6:TAK1:TAB1:TAB2 complex [cytosol]
References, PMID: 12242293, 12893815, 12620219
Next: step 13

Reaction 13: Binding
Inputs: TRAF6:TAK1:TAB1:TAB2 complex + E2 Ubiquitin ligase (Ubc13:Uev1A)
Outputs: TRAF6:TAK1:TAB1:TAB2 :E2 Ubiquitin ligase (Ubc13:Uev1A) {form 2}
Compartment: cytosol
Where:
  E2 Ubiquitin ligase (Ubc13:Uev1A) = complex of Ubc13, Uev1A
  Ubc13: any of UBE2N
  Uev1A: any of UBE2V1
  TRAF6:TAK1:TAB1:TAB2 :E2 Ubiquitin ligase (Ubc13:Uev1A) {form 2} = complex of TAB2_p {phosphorylated}, TAK1_p {phosphorylated}, TAB1, TRAF6:E2 Ubiquitin ligase (Ubc13:Uev1A) {form 2}
  TRAF6:E2 Ubiquitin ligase (Ubc13:Uev1A) {form 2} = complex of Ubc13, TRAF6, Uev1A
References, PMID: 12217523, 12620219, 12893815
Next: step 14

Reaction 14: Ubiquitination reaction
Inputs: TRAF6
Outputs: TRAF6_Ub {ubiquitinated}
Compartment: cytosol
Catalysed by: TRAF6:E2 Ubiquitin ligase (Ubc13:Uev1A) {form 2}
Where:
  TRAF6_Ub: any of TRAF6
References, PMID: 11460167, 12217523, 12893815, 12620219
Next: step 15

Reaction 15: Molecular interaction
Inputs: TAK1_p {phosphorylated}
Outputs: TAK1_p_act {phosphorylated}
Compartment: cytosol
Regulated by: TRAF6_Ub {ubiquitinated}
Where:
  TAK1_p_act: family of Homo sapiens MAP3K7; Caenorhabditis elegans mom-4
References, PMID: 12217523, 11460167, 12620219, 12893815

Reaction 16: Ubiquitination reaction
Inputs: IRAK-1_p {phosphorylated}
Outputs: IRAK-1_p_ub {ubiquitinated, phosphorylated}
Compartment: extrinsic component of cytoplasmic side of plasma membrane
Where:
  IRAK-1_p_ub: any of IRAK1
References, PMID: 10373513, 12893815, 12620219
Next: step 17

Reaction 17: Proteasome degradation
Inputs: IRAK-1_p_ub {ubiquitinated, phosphorylated}
Compartment: extrinsic component of cytoplasmic side of plasma membrane
Catalysed by: 26S proteasome
References, PMID: 12893815, 9261174, 12620219

Members (sub-pathways included) (25): CD14, IRAK1, IRAK4, JUN, LBP, LY96, MAP2K1, MAP2K2, MAP2K3, MAP2K4, MAP2K5, MAP2K6, MAP2K7, MAP3K7, MAPK10, MAPK8, MAPK9, MYD88, TAB1, TAB2, TLR4, TOLLIP, TRAF6, UBE2N, UBE2V1
Caenorhabditis elegans genes: mom-4